Organism: Shewanella pealeana ATCC 700345
Source: RegPrecise 3
Regulator type: RNA regulatory element
Size: 6 genes in 1 operons
Method: comparative genomics reconstruction; positions are relative to the first gene's start codon

Regulated operons:
- trpE-trpG-trpD-trpC-trpB-trpA. Element: CATTAATTGGTGGTG... at -224 (score 41.5). Genes: trpE (Spea_1590): Anthranilate synthase, aminase component (EC 4.1.3.27) # TrpAa; trpG (Spea_1589): Anthranilate synthase, amidotransferase component (EC 4.1.3.27) # TrpAb; trpD (Spea_1588): Anthranilate phosphoribosyltransferase (EC 2.4.2.18); trpC (Spea_1587): Indole-3-glycerol phosphate synthase (EC 4.1.1.48) / Phosphoribosylanthranilate isomerase (EC 5.3.1.24); trpB (Spea_1586): Tryptophan synthase beta chain (EC 4.2.1.20); trpA (Spea_1585): Tryptophan synthase alpha chain (EC 4.2.1.20).

Regulon: Trp_leader regulon
Biological process: Tryptophan biosynthesis
Regulator family: RF00513
Regulog: Trp_leader - Shewanellaceae
